Murein Biosynthesis in Geobacter metallireducens
Subsystem of Feist2014 - Geobacter metallireducens GS-15 metabolism (BioModels MODEL2204190002), a genome-scale metabolic model of Geobacter metallireducens. It holds 16 reactions and 7 genes.

1. N-Acetylneuraminate pyruvate-lyase (ACNPLYS), EC 4.1.3.19
   N-Acetyl-D-mannosamine + H2O + Phosphoenolpyruvate => N-Acetylneuraminate + Phosphate  (cytosol)
   Genes: Gmet_0455

2. murein polymerizing transglycosylase (MPTG)
   2 Undecaprenyl-diphospho-N-acetylmuramoyl-(N-acetylglucosamine)-L-ala-D-glu-meso-2,6-diaminopimeloyl-D-ala-D-ala [cytosol] => 2 H+ [cytosol] + 2 Undecaprenyl diphosphate [cytosol] + two linked disacharide pentapeptide murein units (uncrosslinked, middle of chain) [periplasm]
   Genes: Gmet_0354 or Gmet_1671 or Gmet_0406

3. murein crosslinking transpeptidase 1A:(A2pm->D-ala) (periplasm) (MCTP1App)
   two linked disacharide pentapeptide murein units (uncrosslinked, middle of chain) => D-Alanine + two disacharide linked murein units, pentapeptide crosslinked tetrapeptide (A2pm->D-ala) (middle of chain)  (periplasm)
   Genes: Gmet_0928 or Gmet_2778

4. murein D,D-carboxypeptidase (murein5px4p) (periplasm) (MDDCP1pp), EC 3.4.16.4
   H2O + two disacharide linked murein units, pentapeptide crosslinked tetrapeptide (A2pm->D-ala) (middle of chain) => D-Alanine + two disacharide linked murein units, tetrapeptide corsslinked tetrapeptide (A2pm->D-ala) (middle of chain)  (periplasm)

5. murein L,D-carboxypeptidase (murein5px4p) (periplasm) (MLDCP1App), EC 3.4.17.13
   H2O + two disacharide linked murein units, pentapeptide crosslinked tetrapeptide (A2pm->D-ala) (middle of chain) => D-Alanyl-D-alanine + two disacharide linked murein units, tripeptide crosslinked tetrapeptide (A2pm->D-ala) (middle of chain)  (periplasm)

6. murein crosslinking transpeptidase 1B:(A2pm->A2pm) (periplasm) (MCTP1Bpp)
   two linked disacharide pentapeptide murein units (uncrosslinked, middle of chain) => D-Alanyl-D-alanine + two disacharide linked murein units, pentapeptide corsslinked tripeptide (A2pm->A2pm) (middle of chain)  (periplasm)
   Genes: Gmet_0928 or Gmet_2778

7. murein L,D-carboxypeptidase (murein5px3p) (periplasm) (MLDCP3App), EC 3.4.17.13
   H2O + two disacharide linked murein units, pentapeptide corsslinked tripeptide (A2pm->A2pm) (middle of chain) => D-Alanyl-D-alanine + two disacharide linked murein units, tripeptide crosslinked tripeptide (A2pm->A2pm) (middle of chain)  (periplasm)

8. murein D,D-carboxypeptidase (murein5p5p) (periplasm) (MDDCP3pp), EC 3.4.16.4
   H2O + two linked disacharide pentapeptide murein units (uncrosslinked, middle of chain) => D-Alanine + two linked disacharide pentapeptide and tetrapeptide murein units (uncrosslinked, middle of chain)  (periplasm)

9. murein D,D-carboxypeptidase (murein5p4p) (periplasm) (MDDCP4pp), EC 3.4.16.4
   H2O + two linked disacharide pentapeptide and tetrapeptide murein units (uncrosslinked, middle of chain) => D-Alanine + two linked disacharide tetrapeptide murein units (uncrosslinked, middle of chain)  (periplasm)

10. murein L,D-carboxypeptidase (murein4p4p) (periplasm) (MLDCP1Bpp), EC 3.4.17.13
   H2O + two linked disacharide tetrapeptide murein units (uncrosslinked, middle of chain) => D-Alanine + two linked disacharide tetrapeptide and tripeptide murein units (uncrosslinked, middle of chain)  (periplasm)

11. murein L,D-carboxypeptidase (murein4p3p) (periplasm) (MLDCP2Bpp), EC 3.4.17.13
   H2O + two linked disacharide tetrapeptide and tripeptide murein units (uncrosslinked, middle of chain) => D-Alanine + two linked disacharide tripeptide murein units (uncrosslinked, middle of chain)  (periplasm)

12. murein L,D-carboxypeptidase (murein5p5p) (periplasm) (MLDCP2App), EC 3.4.17.13
   H2O + two linked disacharide pentapeptide murein units (uncrosslinked, middle of chain) => D-Alanyl-D-alanine + two linked disacharide pentapeptide and tripeptide murein units (uncrosslinked, middle of chain)  (periplasm)

13. murein D,D-carboxypeptidase (murein5p3p) (periplasm) (MDDCP5pp), EC 3.4.16.4
   H2O + two linked disacharide pentapeptide and tripeptide murein units (uncrosslinked, middle of chain) => D-Alanine + two linked disacharide tetrapeptide and tripeptide murein units (uncrosslinked, middle of chain)  (periplasm)

14. murein polymerizing transglycosylase 2 (three linked units) (MPTG2)
   Undecaprenyl-diphospho-N-acetylmuramoyl-(N-acetylglucosamine)-L-ala-D-glu-meso-2,6-diaminopimeloyl-D-ala-D-ala [cytosol] + two linked disacharide pentapeptide murein units (uncrosslinked, middle of chain) [periplasm] => H+ [cytosol] + Undecaprenyl diphosphate [cytosol] + three linked disacharide pentapeptide murein units (uncrosslinked, middle of chain) [periplasm]
   Genes: Gmet_3403

15. murein crosslinking transpeptidase 1A:(A2pm->D-ala) (periplasm) (MCTP2App)
   three linked disacharide pentapeptide murein units (uncrosslinked, middle of chain) => 2 D-Alanine + three disacharide linked murein units (pentapeptide crosslinked tetrapeptide (A2pm->D-ala) tetrapeptide corsslinked tetrapeptide (A2pm->D-ala)) (middle of chain)  (periplasm)
   Genes: Gmet_0928 or Gmet_2778

16. murein D,D-carboxypeptidase (murein5px4px4p) (periplasm) (MDDCP2pp), EC 3.4.16.4
   H2O + three disacharide linked murein units (pentapeptide crosslinked tetrapeptide (A2pm->D-ala) tetrapeptide corsslinked tetrapeptide (A2pm->D-ala)) (middle of chain) => D-Alanine + three disacharide linked murein units (tetrapeptide crosslinked tetrapeptide (A2pm->D-ala) & tetrapeptide corsslinked tetrapeptide (A2pm->D-ala)) (middle of chain)  (periplasm)

Genes: Gmet_0455, Gmet_0928, Gmet_2778, Gmet_0354, Gmet_1671, Gmet_0406, Gmet_3403